Iron and inflammatory signaling to hepcidin
Inherited Disorders of Iron Overload. Kostas Pantopoulos. Front Nutr. 2018;5:103. PMC6215844, F2

Iron and inflammatory signaling to hepcidin. Increases in serum or tissue iron promote transcriptional induction of hepcidin via the BMP/SMAD signaling pathway. Key upstream events are an increase in transferin saturation and the secretion of BMP6, and to a lesser extent BMP2 from liver sinusoidal endothelial cells. BMP6 binds to type I and II receptors on the surface of hepatocytes. With the critical aid of auxiliary factors, such as HJV, HFE, and TfR2, this leads to phosphorylation of regulatory SMAD1/5/8, recruitment of SMAD4, and translocation of the complex to the nucleus for binding to the hepcidin promoter. TfR2 likely operates as plasma iron sensor; TfR1 is thought to mediate uptake of transferrin-bound iron but can also negatively affect iron signaling by sequestering HFE. Iron signaling to hepcidin is negatively regulated by the serine protease matriptase-2 (TMPRSS6), which cleaves and inactivates components of the signaling complex. The major inflammatory signaling pathway to hepcidin involves IL-6, which binds to IL-6 receptors on hepatocytes. This promotes dimerization of the receptors and activation of associated JAK1/2, which in turn phosphorylate STAT3. Subsequently, phospho-STAT3 dimerizes and translocates to the nucleus for binding to the hepcidin promoter.

Automatic matches of the figure's words to Homo sapiens gene names (unchecked): BMP2, BMP6, TF, HJV, JAK1, JAK2, TFR2, STAT3, SMAD1, SMAD4, HAMP, HFE, TMPRSS6, SMAD5
